PerR regulon
Lactobacillus rhamnosus GG, RegPrecise 3

Biological process: Manganese homeostasis; Oxidative stress response; Iron homeostasis
Effector: Iron ion, (Fe2+); Manganese ion, (Mn2+); Hydrogen peroxide
Regulator family: FUR
Regulator locus tag: LGG_00831
Regulog: PerR - Lactobacillaceae
Regulator type: Transcription factor
Regulation mode: repressor
Size: 6 genes in 4 operons
Method: comparative genomics reconstruction; positions are relative to the first gene's start codon

Regulated operons:
Operon cueO-ycnB
  Site: TTAGATTAATTCCAA at -72 (score 4.8)
  cueO (LGG_02415): Predicted copper oxidase
  ycnB (LGG_02414): Predicted permease
Operon npr
  Site: TTGTAATTATTCTAA at -75 (score 5.5)
  npr (LGG_00491): NADH peroxidase (EC 1.11.1.1)
Operon ybbL-ybbM
  Site: TTAGAATGGTTACAA at -35 (score 5)
  ybbL (LGG_02565): Predicted ABC transporter, ATP-binding protein
  ybbM (LGG_02566): Predicted ABC transporter, permease protein
Operon cadA
  Sites: TTATATTCGTTCTAA at -80 (score 5); TTGTAATGGTTATAA at -46 (score 5.2)
  cadA (LGG_02803): Predicted cation-transporting ATP-ase
